slc1a2b (ZFIN:ZDB-GENE-030131-7779)
Organism: Danio rerio
Type: Gene Ontology causal activity model

Annotated activities:
- slc1a2b acts causally upstream of or within larval locomotory behavior [mutant phenotype: PMID 22094018]